Reaction: (3S)-3-hydroxyacyl-CoA hydro-lyase
KEGG reaction R07314

[Equation]
(3S)-3-Hydroxyacyl-CoA <=> (3E)-3-Enoyl-CoA + H2O

[Compounds]
  H2O (C00001, H2O)
  (3S)-3-Hydroxyacyl-CoA (C00640, C24H39N7O18P3SR)
  (3E)-3-Enoyl-CoA (C05067, C25H39N7O17P3SR)

[Enzymes]
  enoyl-CoA hydratase (EC 4.2.1.17)

[Cross-references]
  RHEA: 20727
